EVX1 (even-skipped homeobox 1)
Homo sapiens, OmniPath curated transcription factor targets

Targets, with the resources that list them (1):
- GSC (goosecoid homeobox): CollecTRI, DoRothEA, SIGNOR, TRRUST; PMID 22178155
